Organism: Homo sapiens
Source: CORUM
Cell line: Jurkat cells; 293 cells; transfected Cos7 cells; HeLa cells
Purification: coimmunoprecipitation; far western blotting; confocal microscopy
Reference: PMID 15861135

Subunits (2):
- TRAF2 (TNF receptor associated factor 2): TNF receptor-associated factor 2
- BIRC2 (baculoviral IAP repeat containing 2): Baculoviral IAP repeat-containing protein 2

Complex: BIRC2-TRAF2 complex
Synonyms: TRAF2-cIAP1 complex
Functions: endoplasmic reticulum; apoptotic process; protein ubiquitination
